Reaction: PMF (MNXM01) [side 1] + Threonyl-Glutaminyl-Tyrosine (MNXM744910) [side 1] = PMF (MNXM01) [side 2] + Threonyl-Glutaminyl-Tyrosine (MNXM744910) [side 2]
Mass and charge balanced. Transport between compartments.
Compounds:
- PMF (MNXM01; mnx:PMF), H, charge 1, SMILES [H+]
- Threonyl-Glutaminyl-Tyrosine (MNXM744910; biggM:thrglntyr), C18H26N4O7, charge 0, SMILES C[C@@H](O)[C@@H](N)C(=O)N[C@@H](CCC(N)=O)C(=O)N[C@H](CC1=CC=C(O)C=C1)C(=O)O

The same reaction in each source database:
- BiGG: H+ [cytosol] + Threonyl-Glutaminyl-Tyrosine [cytosol] = H+ [extracellular] + Threonyl-Glutaminyl-Tyrosine [extracellular]
- VMH: h [extracellular] + Threonyl-Glutaminyl-Tyrosine [extracellular] => h [cytosol] + Threonyl-Glutaminyl-Tyrosine [cytosol]

Names: Transport of ThrGlntyr, Extracellular

Source identifiers: BiGG THRGLNTYRt, VMH THRGLNTYRt
MetaNetX MNXR162975
